PRKCE: innate immunity interactions
Curated in InnateDB. Organism: Homo sapiens.

- ADAP1 interacts with PRKCE (physical association). pull down, PMID 12893243
- MAPK1 physically interacts with PRKCE (physical interaction). coimmunoprecipitation, kidney cell line, PMID 11350735
- PPP1R14A physically interacts with PRKCE (physical interaction). pull down, PMID 15003508; enzymatic study, PMID 15003508
- Phosphorylation of Tiam1 by PRKCE (phosphorylation reaction; PRKCE as enzyme, Tiam1 as enzyme target). protein kinase assay, PMID 10212259
- Phosphorylation of PPP1R14A by PRKCE (phosphorylation reaction; PPP1R14A as enzyme target, PRKCE as enzyme). protein kinase assay, PMID 15003508
- Phosphorylation of ADAP1 by PRKCE (phosphorylation reaction; PRKCE as enzyme, ADAP1 as enzyme target). protein kinase assay, PMID 12893243
- RAF1 physically interacts with PRKCE (physical interaction). coimmunoprecipitation, kidney cell line, PMID 11350735
- YWHAZ interacts with PRKCE (physical association). pull down, PMID 12893243; affinity chromatography technology, PMID 11950841